Pathway: 7,8-dihydroneopterin triphosphate biosynthesis
Organism: Staphylococcus haemolyticus (strain JCSC1435)

Class: Cofactor biosynthesis

Sub-pathway: 7,8-dihydroneopterin triphosphate from GTP
Step 1 of 1: GTP cyclohydrolase FolE2, gene folE2 (SH2423), UniProt Q4L3P5, EC 3.5.4.16
  GTP + H2O = 7,8-dihydroneopterin 3'-triphosphate + formate + H(+) [RHEA:17473]
  Evidence for the pathway: by sequence model
